TRX1 (SGD:S000004033)
GO-CAM causal activity model. Organism: Saccharomyces cerevisiae S288C.

Annotated activities:
- TRX1 has disulfide oxidoreductase activity [PMID 19362171]
- TRX1 acts in endoplasmic reticulum to Golgi vesicle-mediated transport [PMID 9813082]
- TRX1 acts in retrograde vesicle-mediated transport, Golgi to endoplasmic reticulum [PMID 9813082]
- TRX1 acts in cell redox homeostasis [PMID 22561702]
- TRX1 acts in vacuole fusion, non-autophagic [PMID 9657146]
- TRX1 acts in protein deglutathionylation [PMID 20074363]
- TRX1 acts in vacuole inheritance [PMID 9015301]
Other statements:
- TRX1 (located in cytosol) [PMID 26928762]
- TRX1 (located in mitochondrial intermembrane space) [PMID 22984289]
- TRX1 (located in mitochondrion) [PMID 24769239]
- TRX1 (located in nucleus) [PMID 26928762]